SynGO synapse annotation of Vamp2
Organism: Rattus norvegicus
Type: Gene Ontology causal activity model
Rationale: Figure 3A-B: immunoEM shows labelling with the VAMP2 antibody in both the PSD and in scattered postsynaptic vesicles. The small postsynaptic vesicles were located deeply within the postsynaptic cytoplasm or adjacent to the plasma membrane, both at the PSD and lateral plasma membrane. Clusters of a few VAMP2 positive vesicles were often seen at the plasma membrane close to the PSD Figure 4: confocal images of immunolabeled dissociated rat hippocampal cultures Figure 4A-C: Immunolabeling showed punctate staining with anti-VAMP2 along neuronal dendrites. Figure 4D-4F: VAMP2 colocalized with presynaptic vesicle marker, synaptophysin Figure 4G-4I: VAMP2 colocalized with PSD95 Antibody specificity control using KD in figure 1.. Experimental description: Anti-VAMP2 was raised in rabbit immunized with recombinant VAMP2/synaptobrevin protein (amino acid 1-96, 15% identical with VAMP1 amino acid 1-96). Anti-VAMP2 was used for postembedding electron microscopy (EM) and immunofluorescence confocal microscopy. Specificity of the antibody was verified in fig 1. adult male Wistar rats, 2-4 months, (from Scanbur, Nittedal, Norway), weighing 250-300 g, were used for EM, and 1-4 day-old Wistar rats for primary hippocampal cultures
Gene products: Vamp2

Annotated activities:
1. activity of Vamp2 [PMID 26488171]
   occurs in: postsynaptic cytosol (part of hippocampal formation) [PMID 26488171]